MNXR197691: D galactose transport in via proton symport

Reaction: PMF [side 1] + D-Galactose [side 1] = PMF [side 2] + D-Galactose [side 2]
Mass and charge balanced. Transport between compartments.
Compounds:
- PMF (MNXM01; mnx:PMF), H, charge 1, SMILES [H+]
- D-Galactose (MNXM1364488; biggM:gal), C6H12O6, charge 0, SMILES OC[C@H]1O[C@H](O)[C@H](O)[C@@H](O)[C@H]1O

The same reaction in each source database:
- BiGG GALt2 (D galactose transport in via proton symport): D-Galactose [cytosol] + H+ [cytosol] = D-Galactose [extracellular] + H+ [extracellular]
- BiGG GALt2pp (D-galactose transport in via proton symport (periplasm)): D-Galactose [cytosol] + H+ [cytosol] = D-Galactose [periplasm] + H+ [periplasm]
- BiGG GALth (Galactose:H+ symporter, chloroplast): D-Galactose [chloroplast] + H+ [chloroplast] = D-Galactose [cytosol] + H+ [cytosol]
